# snRNA-activating protein complex subunit 3
KEGG ortholog K15210
Symbol: SNAPC3

Functional classification
KEGG Orthology (KO) > Brite Hierarchies > Protein families: genetic information processing > Transcription machinery
Transcription machinery > Eukaryotic type > RNA polymerase III system > Other transcription-related factors > snRNA-activating protein complex (SNAPc)

Genes in model organisms
Homo sapiens (human): SNAPC3
Mus musculus (house mouse): Snapc3
Drosophila melanogaster (fruit fly): Pbp49
Caenorhabditis elegans (nematode): snpc-3.1, snpc-3.2
Arabidopsis thaliana (thale cress): SRD2
Rattus norvegicus (rat): Snapc3
Danio rerio (zebrafish): snapc3
Oryza sativa japonica (Japanese rice): 4324317

References
Hinkley CS et al. The small nuclear RNA-activating protein 190 Myb DNA binding domain stimulates TATA box-binding protein-TATA box recognition. J Biol Chem 278:18649-57 (2003) PMID:12621023
